Lypd6, Chrna2 mouse PMID:32467358
Organism: Mus musculus
Type: Gene Ontology causal activity model
Gene products: Chrna2, Lypd6

Activities in causal order:
1. activity of Lypd6 [PMID 32467358]
   is causally upstream of or within step 2 (regulation of synaptic plasticity) [PMID 32467358]
2. regulation of synaptic plasticity
   occurs in: visual cortex [PMID 32467358]
3. activity of Lypd6 [PMID 32467358]
   is causally upstream of or within step 4 (nervous system development) [PMID 32467358]
4. nervous system development
   occurs in: visual cortex [PMID 32467358]
5. activity of Lypd6 [PMID 32467358]
   is causally upstream of or within step 6 (neuron differentiation) [PMID 32467358]
6. neuron differentiation
   occurs in: visual cortex [PMID 32467358]
7. activity of Lypd6 [PMID 32467358]
   is causally upstream of or within pyramidal neuron differentiation [PMID 32467358]
8. activity of Chrna2 [PMID 32467358]
   is causally upstream of or within step 9 (regulation of synaptic plasticity) [PMID 32467358]
9. regulation of synaptic plasticity
   occurs in: visual cortex [PMID 32467358]
10. activity of Lypd6 [PMID 32467358]
   is causally upstream of or within hippocampal interneuron differentiation [PMID 32467358]
11. activity of Lypd6 [PMID 32467358]
   is causally upstream of or within visual perception [PMID 32467358]